Relations of Homo sapiens MCL1 in PhosphoSitePlus, through Pathway Commons

MCL1 has its phosphorylation controlled by AURKB [PMID 32322059]; CDK1 [PMID 17463001, 18676833, 20526282, 21368833, 21368834, 21712546 and 8 more]; CDK2 [PMID 12223490, 15241487, 17463001, 18220336, 18676833, 19276368 and 25 more]; CDK5 [PMID 18676833, 20526282, 21368834, 25850435, 26205817, 26219338 and 2 more]; GSK3B [PMID 12223490, 15241487, 16543145, 17463001, 18220336, 18676833 and 25 more]; MAPK1 [PMID 12223490, 15241487, 17463001, 18220336, 18676833, 19276368 and 19 more]; MAPK3 [PMID 12223490, 15241487, 17463001, 18220336, 18676833, 19276368 and 21 more]; MAPK8 [PMID 12223490, 15241487, 17463001, 18220336, 18676833, 19276368 and 23 more]; MTOR [PMID 17463001, 20526282, 21368833, 21368834, 21712546, 21983960 and 4 more].